pradimicin-IRD
Homo sapiens, Comparative Toxicogenomics Database, MeSH C000708871

Pradimicin-IRD results in decreased expression of mRNA:
- BARD1, BLM, BRCA1, BRIP1, CDC25A, CDC25C, CHEK1, CHEK2, DDB2, EXO1, FANCD2, FEN1, LIG1, MRE11, MSH2, NTHL1, PCNA, POLH, RAD18, RAD21, RAD51, RBBP8, TERT, TOPBP1, UNG, XRCC2 (PMID 36634904)

Pradimicin-IRD results in increased expression of mRNA:
- ATRX, CDKN1A, CIB1, GADD45A, GADD45G, MSH3, TP53, XPC (PMID 36634904)

Pradimicin-IRD results in increased phosphorylation of protein:
- CHEK2 (PMID 36634904)

Pradimicin-IRD results in decreased expression of protein:
- PCNA (PMID 36634904)

Interactions in context:
- [TP53 protein affects the susceptibility to pradimicin-IRD] which affects the expression of APEX1 mRNA (PMID 36634904)
- [TP53 protein affects the susceptibility to pradimicin-IRD] which affects the expression of ATM mRNA (PMID 36634904)
- [TP53 protein affects the susceptibility to pradimicin-IRD] which affects the expression of ATRX mRNA (PMID 36634904)
- [TP53 protein affects the susceptibility to pradimicin-IRD] which affects the expression of BLM mRNA (PMID 36634904)
- [TP53 protein affects the susceptibility to pradimicin-IRD] which affects the expression of BRCA1 mRNA (PMID 36634904)
- [TP53 protein affects the susceptibility to pradimicin-IRD] which affects the expression of BRIP1 mRNA (PMID 36634904)
- [TP53 protein affects the susceptibility to pradimicin-IRD] which affects the expression of CDC25A mRNA (PMID 36634904)
- [TP53 protein affects the susceptibility to pradimicin-IRD] which affects the expression of CDC25C mRNA (PMID 36634904)
- [TP53 protein affects the susceptibility to pradimicin-IRD] which affects the expression of CDK7 mRNA (PMID 36634904)
- [TP53 protein affects the susceptibility to pradimicin-IRD] which affects the expression of CDKN1A mRNA (PMID 36634904)
- [TP53 protein affects the susceptibility to pradimicin-IRD] which affects the expression of CIB1 mRNA (PMID 36634904)
- [TP53 protein affects the susceptibility to pradimicin-IRD] which affects the expression of DDB2 mRNA (PMID 36634904)
- [TP53 protein affects the susceptibility to pradimicin-IRD] which affects the expression of EXO1 mRNA (PMID 36634904)
- [TP53 protein affects the susceptibility to pradimicin-IRD] which affects the expression of FANCA mRNA (PMID 36634904)
- [TP53 protein affects the susceptibility to pradimicin-IRD] which affects the expression of FANCD2 mRNA (PMID 36634904)
- [TP53 protein affects the susceptibility to pradimicin-IRD] which affects the expression of FANCG mRNA (PMID 36634904)
- [TP53 protein affects the susceptibility to pradimicin-IRD] which affects the expression of FEN1 mRNA (PMID 36634904)
- [TP53 protein affects the susceptibility to pradimicin-IRD] which affects the expression of GADD45A mRNA (PMID 36634904)
- [TP53 protein affects the susceptibility to pradimicin-IRD] which affects the expression of GADD45G mRNA (PMID 36634904)
- [TP53 protein affects the susceptibility to pradimicin-IRD] which affects the expression of H2AX mRNA (PMID 36634904)
- [TP53 protein affects the susceptibility to pradimicin-IRD] which affects the expression of LIG1 mRNA (PMID 36634904)
- [TP53 protein affects the susceptibility to pradimicin-IRD] which affects the expression of MAPK12 mRNA (PMID 36634904)
- [TP53 protein affects the susceptibility to pradimicin-IRD] which affects the expression of MCPH1 mRNA (PMID 36634904)
- [TP53 protein affects the susceptibility to pradimicin-IRD] which affects the expression of MSH3 mRNA (PMID 36634904)
- [TP53 protein affects the susceptibility to pradimicin-IRD] which affects the expression of PARP1 mRNA (PMID 36634904)
- TP53 protein affects the reaction [pradimicin-IRD results in decreased expression of PCNA protein] (PMID 36634904)
- [TP53 protein affects the susceptibility to pradimicin-IRD] which affects the expression of PMS1 mRNA (PMID 36634904)
- POLH protein affects the susceptibility to pradimicin-IRD (PMID 36634904)
- POLH protein results in increased susceptibility to pradimicin-IRD (PMID 36634904)
- [TP53 protein affects the susceptibility to pradimicin-IRD] which affects the expression of PPP1R15A mRNA (PMID 36634904)
- [TP53 protein affects the susceptibility to pradimicin-IRD] which affects the expression of RAD17 mRNA (PMID 36634904)
- [TP53 protein affects the susceptibility to pradimicin-IRD] which affects the expression of RAD50 mRNA (PMID 36634904)
- [TP53 protein affects the susceptibility to pradimicin-IRD] which affects the expression of RNF8 mRNA (PMID 36634904)
- [TP53 protein affects the susceptibility to pradimicin-IRD] which affects the expression of SMC1A mRNA (PMID 36634904)
- TP53 protein affects the reaction [pradimicin-IRD results in decreased expression of TERT mRNA] (PMID 36634904)
- TP53 protein affects the susceptibility to pradimicin-IRD (PMID 36634904)
- [TP53 protein affects the susceptibility to pradimicin-IRD] which affects the expression of XRCC1 mRNA (PMID 36634904)
- [TP53 protein affects the susceptibility to pradimicin-IRD] which affects the expression of XRCC2 mRNA (PMID 36634904)
- [TP53 protein affects the susceptibility to pradimicin-IRD] which affects the expression of XRCC6 mRNA (PMID 36634904)

Effects on cell and tissue processes:
- [POLH protein results in increased susceptibility to pradimicin-IRD] which results in decreased cell population proliferation, in HCT116 Cells (PMID 36634904)
- [POLH protein affects the susceptibility to pradimicin-IRD] which affects cellular metabolic process, in HCT116 Cells (PMID 36634904)
- pradimicin-IRD results in increased DNA catabolic process, endonucleolytic, in HCT116 Cells (PMID 36634904)
- [pradimicin-IRD results in increased DNA catabolic process, endonucleolytic] which results in increased phosphorylation of CHEK2 protein, in HCT116 Cells (PMID 36634904)
